Other reactions (part 11 of 36)

ModelSEED model template for mycobacteria. Each reaction is followed by the functional roles that bring it into a model.

2 NADPH + 2 H+ + 4-Nitroquinoline 1-oxide <=> H2O + 2 NADP + 4-Hydroxyaminoquinoline N-oxide (rxn02952; conditional)
2-Oxoglutarate + D-4-Hydroxyphenylglycine <=> L-Glutamate + 4-Hydroxybenzoylformate (rxn02956; conditional)
ATP + Deoxy-5-methylcytidylate <=> ADP + 5-Methyldeoxycytidine diphosphate (rxn02957; conditional)
NADP + Phosphate + L-Glutamate1-semialdehyde <=> NADPH + H+ + L-Glutamyl 1-phosphate (rxn02990; gapfilling)
NADPH + O2 + H+ + (Z)-4-Hydroxyphenylacetaldehyde-oxime <=> 2 H2O + NADP + 4-Hydroxymandelonitrile (rxn02998; conditional)
L-Inositol + Indole-3-acetyl-beta-1-D-glucoside <=> D-Glucose + Indole-3-acetyl-myo-inositol (rxn03009; conditional)
UDP-galactose + Indole-3-acetyl-myo-inositol <=> UDP + H+ + 5-O-(Indol-3-ylacetyl-myo-inositol) D-galactoside (rxn03010; conditional)
UDP-L-arabinose + Indole-3-acetyl-myo-inositol <=> UDP + H+ + Indol-3-ylacetyl-myo-inositol L-arabinoside (rxn03011; conditional)
2-Oxoglutarate + S-(4-Bromophenyl)-L-cysteine <=> L-Glutamate + S-(4-Bromophenyl)-mercaptopyruvate (rxn03013; conditional)
H2O + L-Mimosine <=> L-Serine + 3-Hydroxy-4H-pyrid-4-one (rxn03022; conditional)
Malonyl-CoA + Flavonol 3-O-D-glucoside <=> CoA + Flavonol 3-O-(6-O-malonyl-beta-D-glucoside) (rxn03027; conditional)
2-Oxoglutarate + dTDP-4-amino-4,6-dideoxy-D-galactose <=> L-Glutamate + dTDP-4-oxo-6-deoxy-D-glucose (rxn03066; conditional)
UDP-N-acetylglucosamine + Estradiol-17alpha 3-D-glucuronoside <=> UDP + H+ + 17alpha-(N-Acetyl-D-glucosaminyl)-estradiol 3-D-glucuronoside (rxn03076; conditional)
  requires: steroid N-acetylglucosaminyltransferase (EC 2.4.1.39)
3-phosphoadenylylsulfate + UDP-N-acetyl-D-galactosamine 4-sulfate <=> Adenosine 3-5-bisphosphate + H+ + UDP-N-acetyl-D-galactosamine 4,6-bissulfate (rxn03088; conditional)
S-Adenosyl-L-methionine + 2-(3-Carboxy-3-aminopropyl)-L-histidine <=> S-Adenosyl-homocysteine + H+ + 2-[3-Carboxy-3-(methylammonio)propyl]-L-histidine (rxn03091; conditional)
4-Carboxy-2-oxo-3-hexenedioate <=> 4-Carboxy-2-hydroxyhexa-2,4-dienedioate (rxn03092; conditional)
NAD + 3beta-Hydroxy-4beta-methyl-5alpha-cholest-7-ene-4alpha-carboxylate <=> NADH + CO2 + 4alpha-Methyl-5alpha-cholest-7-en-3-one (rxn03093; conditional)
  requires: sterol-4alpha-carboxylate 3-dehydrogenase (decarboxylating) (EC 1.1.1.170)
UDP-galactose + N-Acetyl-beta-D-glucosaminyl-glycopeptide <=> UDP + H+ + beta-D-Galactosyl-1,4-N-acetyl-beta-D-glucosaminylglycopeptide (rxn03100; conditional)
H2O + 1-Alkenylglycerophosphocholine <=> H+ + Glycerophosphocholine + Alkenate (rxn03102; gapfilling)
H2O + NAD + 3alpha,7alpha-Dihydroxy-5beta-cholestan-26-al <=> NADH + 2 H+ + 3alpha,7alpha-Dihydroxy-5beta-cholestanate (rxn03106; conditional)
ATP + CoA + 3alpha,7alpha-Dihydroxy-5beta-cholestanate <=> PPi + AMP + 3alpha,7alpha-Dihydroxy-5beta-cholestanoyl-CoA (rxn03107; conditional)
O2 + Methane + MPTP <=> H+ + Methanol + 1-Methyl-4-phenyl-1,2,3,6-tetrahydropyridine N-oxide (rxn03117; gapfilling)
UDP-galactose + N-Acetyllactosamine <=> UDP + H+ + alpha-D-Galactosyl-1,3-beta-D-galactosyl-1,4-N-acetyl-D-glucosamine (rxn03123; conditional)
FAD + 3alpha,7alpha-Dihydroxy-5beta-cholestanoyl-CoA <=> FADH2 + 3alpha,7alpha-Dihydroxy-5beta-cholest-24-enoyl-CoA (rxn03129; conditional)
GDP-L-fucose + 1,3-beta-D-Galactosyl-N-acetyl-D-glucosaminyl-R <=> GDP + H+ + 1,3-beta-D-Galactosyl-(alpha-1,4-L-fucosyl)-N-acetyl-D-glucosaminyl- R (rxn03132; conditional)
NAD + (5Z)-(15S)-11alpha-Hydroxy-9,15-dioxoprostanoate <=> NADH + H+ + (5Z,13E)-11alpha-Hydroxy-9,15-dioxoprost-13-enoate (rxn03133; conditional)
  requires: 15-oxoprostaglandin 13-oxidase (EC 1.3.1.48)
NADP + (5Z)-(15S)-11alpha-Hydroxy-9,15-dioxoprostanoate <=> NADPH + H+ + (5Z,13E)-11alpha-Hydroxy-9,15-dioxoprost-13-enoate (rxn03134; conditional)
  requires: 15-oxoprostaglandin 13-oxidase (EC 1.3.1.48)
UDP-glucose + DIMBOA <=> UDP + H+ + DIMBOA glucoside (rxn03144; conditional)
ATP + CoA + 3alpha,7alpha,12alpha-Trihydroxy-5beta-cholestanate <=> PPi + AMP + 3alpha,7alpha,12alpha-Trihydroxy-5beta-cholestanoyl-CoA (rxn03145; conditional)
FAD + 3alpha,7alpha,12alpha-Trihydroxy-5beta-cholestanoyl-CoA <=> FADH2 + 3alpha,7alpha,12alpha-Trihydroxy-5beta-cholest-24-enoyl-CoA (rxn03148; conditional)
UDP-galactose + beta-D-Galactosyl-beta-1,4-N-acetyl-D-glucosaminylglycopeptide <=> UDP + H+ + alpha-D-Galactosyl-1,3-D-galactosylbeta-1,4-N-acetyglucosaminyl- glycopeptide (rxn03158; gapfilling)
UDP-galactose + Ceramidetrihexoside <=> UDP + H+ + Lc4Cer (rxn03162; conditional)
UDP-N-acetylglucosamine + 1,3-alpha-D-Mannosyl-1,2-alpha-D-mannosyl-1,2-alpha-D-mannosyl-D- mannose <=> UDP + H+ + 1,3-alpha-D-Mannosyl-(1,2-N-acetyl-alpha-D-glucosaminyl)-1,2-alpha- D-mannosyl-1,2-alpha-D-mannosyl-D-mannose (rxn03166; conditional)
CMP-N-acetylneuraminate + alpha-N-Acetylneuraminyl-2,3-beta-D-galactosyl-1,3-N-acetyl-D- galactosaminyl-R <=> CMP + H+ + alpha-N-Acetylneuraminyl-2,3-beta-D-galactose-1,3-(alpha-N- acetylneuraminyl-2,6)-N-acetyl-D-galactosaminyl-R (rxn03170; conditional)
UDP-N-acetylglucosamine + alpha-D-Mannosyl-1,6-(N-acetyl-beta-D-glucosaminyl-1,2-alpha-D- mannosyl-1,3)-beta-D-mannosyl-R <=> UDP + H+ + N-Acetyl-beta-D-glucosaminyl-1,2-alpha-D-mannosyl-1,6-(N-acetyl- beta-D-glucosaminyl-1,2-alpha-D-mannosyl-1,3)-beta-D-mannosyl-R (rxn03178; conditional)
CMP-N-acetylneuraminate + GD1a <=> CMP + H+ + GT1b (rxn03185; conditional)
UDP-N-acetylglucosamine + 3-(2-[N-Acetyl-beta-D-glucosaminyl]-alpha-D-mannosyl)-beta-D- mannosyl-R <=> UDP + H+ + 3-(2,4-Bis[N-acetyl-beta-D-glucosaminyl]-alpha-D-mannosyl)-beta-D- mannosyl-R (rxn03186; conditional)
UDP-N-acetylglucosamine + 6-(2-[N-Acetyl-beta-D-glucosaminyl]-alpha-D-mannosyl)-beta-D- mannosyl-R <=> UDP + H+ + 6-(2,6-Bis[N-acetyl-beta-D-glucosaminyl]-alpha-D-mannosyl)-beta-D- mannosyl-R (rxn03187; conditional)
3 H+ + 3 Malonyl-CoA + 3-Hydroxybenzoyl-CoA <=> 4 CoA + 3 CO2 + 2,3',4,6-Tetrahydroxybenzophenone (rxn03223; conditional)
S-Adenosyl-L-methionine + 6-O-Methylnorlaudanosoline <=> S-Adenosyl-homocysteine + H+ + Nororientaline (rxn03227; conditional)
L-Lysine 1,6-lactam <=> D-2-Amino-hexano-6-lactam (rxn03238; conditional)
H2O + ATP + Selenomethionine <=> Phosphate + PPi + Se-Adenosylselenomethionine (rxn03264; conditional)
H2O + 3-Ketolactose <=> beta-D-Glucose + 3-Keto-beta-D-galactose (rxn03273; conditional)
  requires: beta-galactosidase (EC 3.2.1.23)
H2O + Cholesterol-5beta,6beta-epoxide <=> 3beta,5alpha,6beta-Cholestanetriol (rxn03278; conditional)
H2O + Cholesterol-5alpha,6beta-epoxide <=> 3beta,5alpha,6beta-Cholestanetriol (rxn03279; gapfilling)
Propionyl-CoA + Chenodeoxyglycocholoyl-CoA <=> CoA + H+ + 3alpha,7alpha-Dihydroxy-5beta-24-oxocholestanoyl-CoA (rxn03288; gapfilling)
NADPH + O2 + H+ + 17alpha,21-Dihydroxypregnenolone <=> H2O + NADP + 11beta,17alpha,21-Trihydroxypregnenolone (rxn03318; gapfilling)
NADPH + H+ + Cortodoxone <=> NADP + 17alpha,21-Dihydroxypregnenolone (rxn03319; gapfilling)
NADPH + O2 + H+ + 20alpha-Hydroxycholesterol <=> H2O + NADP + 20alpha,22beta-Dihydroxycholesterol (rxn03321; gapfilling)
NADPH + O2 + H+ + 22beta-Hydroxycholesterol <=> H2O + NADP + 20alpha,22beta-Dihydroxycholesterol (rxn03322; gapfilling)
O2 + Quinoline-3,4-diol <=> H+ + CO + Formylanthranilate (rxn03364; conditional)
  requires: 3-hydroxy-4-oxoquinoline 2,4-dioxygenase (EC 1.13.11.47)
H2O + Selenocystathionine <=> NH3 + 2-Oxobutyrate + Selenocysteine (rxn03374; conditional)
H2O + Se-Adenosylselenohomocysteine <=> Adenosine + Selenohomocysteine (rxn03378; conditional)
L-Serine + Selenohomocysteine <=> H2O + Selenocystathionine (rxn03380; conditional)
  requires: cystathionine beta-synthase (EC 4.2.1.22)
Selenocysteine + O-Acetylhomoserine <=> Acetate + H+ + Selenocystathionine (rxn03382; conditional)
S-Adenosyl-L-methionine + 2-Hexaprenyl-6-hydroxyphenol <=> S-Adenosyl-homocysteine + H+ + 2-Hexaprenyl-6-methoxyphenol (rxn03389; conditional)
Isochorismate + Succinatesemialdehyde-thiamindiphosphateanion <=> Pyruvate + TPP + SHCHC (rxn03398; gapfilling)
UDP-N-acetylglucosamine + N-acetylmuramoyl-L-alanyl-D-glutamyl-L-lysyl-D-alanyl-D-alanine-diphosphoundecaprenol <=> UDP + H+ + Undecaprenyl-diphospho-N-acetylmuramoyl-(N-acetylglucosamine)-L-alanyl-D-glutamyl-L-lysyl-D-alanyl-D-alanine (rxn03405; gapfilling)
PQQH2 + 2-Propyn-1-al <=> Pyrroloquinoline-quinone + NA 1986 (rxn03431; conditional)
  requires: alcohol dehydrogenase (cytochrome c) (EC 1.1.2.8)
D-Glucose + Tyrosol <=> H2O + Salidroside (rxn03444; gapfilling)
H+ + Dimethylallyltryptophan <=> H2O + Elymoclavine (rxn03448; gapfilling)
CMP-N-acetylneuraminate + GT1a <=> CMP + H+ + GQ1 (rxn03463; conditional)
CMP-N-acetylneuraminate + GT1b <=> CMP + H+ + GQ1 (rxn03464; conditional)
Neu5Ac + GT1b <=> H2O + GQ1 (rxn03465; conditional)
H2O + GT1b <=> Neu5Ac + GD1b (rxn03467; conditional)
O2 + 6-Chlorohydroxyquinol <=> 2 H+ + 2-Chloromaleylacetate (rxn03493; gapfilling)
2 H2O + 2 H+ + Methylenediurea <=> CO2 + 2 NH3 + N-(Hydroxymethyl)urea (rxn03505; conditional)
H2O + N-(Aminomethyl)urea <=> NH3 + N-(Hydroxymethyl)urea (rxn03508; conditional)
O2 + 2-Hydroxypropylphosphonate <=> H2O2 + Fosfomycin (rxn03518; gapfilling)
HCN + Thioglycol <=> H+ + Ethanol + Thiocyanate (rxn03524; gapfilling)
H2O + 2-Oxohex-trans-4-enoate <=> 4-Hydroxy-2-oxohexanoate (rxn03609; conditional)
Deoxynucleoside 5'-phosphate + Nucleoside <=> Deoxynucleoside + Nucleoside 3'-phosphate (rxn03616; conditional)
NAD + Formaldehyde + Mycothiol <=> NADH + H+ + S-Formylmycothiol (rxn03618; conditional)
NAD + 5,6-Dihydroxy-3-methyl-2-oxo-1,2,5,6-tetrahydroquinoline <=> NADH + H+ + 5,6-Dihydroxy-3-methyl-2-oxo-1,2-dihydroquinoline (rxn03623; conditional)
O2 + L-Tryptophan <=> H2O2 + alpha,beta-Didehydrotryptophan (rxn03627; conditional)
  requires: tryptophan alpha,beta-oxidase (EC 1.3.3.10)
Cytochrome c2+ + Fe+3 <=> H+ + Cytochrome c3+ + Fe+2 (rxn03628; conditional)
NADH + O2 + H+ + Myristoyl-CoA <=> 2 H2O + NAD + (11E)-Tetradecenoyl-CoA (rxn03631; conditional)
NADH + O2 + H+ + Myristoyl-CoA <=> 2 H2O + NAD + (11Z)-Tetradecenoyl-CoA (rxn03632; conditional)
Phosphate + Lacto-N-biose <=> N-Acetyl-D-glucosamine + D-Galactose 1-phosphate (rxn03634; conditional)
Glycerol-3-phosphate + ADPglucose <=> ADP + H+ + 2-(beta-D-Glucosyl)-sn-glycerol 3-phosphate (rxn03635; conditional)
Propionyl-CoA + 4,8,12-Trimethyltridecanoyl-CoA <=> CoA + 3-Oxopristanoyl-CoA (rxn03636; conditional)
3 H+ + 3 Malonyl-CoA + Isovaleryl-CoA <=> 4 CoA + 3 CO2 + 3-Methyl-1-(2,4,6-trihydroxyphenyl)butan-1-one (rxn03637; conditional)
4-Methylaminobutanal <=> H2O + 1-Methylpyrrolinium (rxn03640; gapfilling)
NADH + O2 + H+ + 1-Phenylethanol <=> 2 H2O + NAD + Acetophenone (rxn03726; gapfilling)
dTDP-4-oxo-6-deoxy-D-glucose <=> H2O + dTDP-3,4-dioxo-2,6-dideoxy-D-glucose (rxn03807; conditional)
dTDP-4-oxo-2,6-dideoxy-alpha-D-glucose <=> dTDP-4-oxo-2,6-dideoxy-L-glucose (rxn03816; conditional)
S-Adenosyl-L-methionine + dTDP-4-oxo-2,6-dideoxy-L-glucose <=> S-Adenosyl-homocysteine + H+ + dTDP-4-oxo-3-methyl-2,6-dideoxy-beta-L-glucose (rxn03817; gapfilling)
2 H2O + ATP + NAD + CoA + FAD + Melilotate <=> NADH + PPi + AMP + Acetyl-CoA + 2 H+ + SALC + FADH2 (rxn03826; gapfilling)
NH3 + Chorismate <=> H2O + ADC (rxn03840; gapfilling)
H2O + H+ + Biuret <=> CO2 + NH3 + Urea (rxn03848; conditional)
NADP + 3-Hydroxybutanoyl-CoA <=> NADPH + H+ + Acetoacetyl-CoA (rxn03861; conditional)
  requires: 3-hydroxybutyryl-CoA dehydrogenase (EC 1.1.1.157)
CMP-N-acetylneuraminate + beta-D-Galactosyl-1,4-N-acetyl-D-glucosaminyl-glycoprotein <=> CMP + H+ + alpha-N-Acetylneuraminyl-2,6-beta-D-galactosyl-1,4-N-acetyl-D- glucosaminyl-glycoprotein (rxn03862; conditional)
H2O + Crotonyl-CoA <=> 3-Hydroxybutanoyl-CoA (rxn03874; conditional)
Undecaprenylphosphate + UDP-N-acetylmuramoyl-L-alanyl-D-glutamyl-L-lysyl-D-alanyl-D-alanine <=> UMP + N-acetylmuramoyl-L-alanyl-D-glutamyl-L-lysyl-D-alanyl-D-alanine-diphosphoundecaprenol (rxn03902; gapfilling)
UDP-N-acetyl-D-galactosamine + Trihexosylceramide <=> UDP + H+ + Globoside (rxn03905; conditional)
H2O + DKDI => H+ + DKH (rxn03931; conditional)
  requires: Epi-inositol hydrolase (EC 3.7.1.-)
H2O + 3'-Keto-3'-deoxy-ATP <=> PPi + H+ + 3'-Keto-3'-deoxy-AMP (rxn03939; gapfilling)
NAD + Isoamyl alcohol <=> NADH + H+ + 3-Methylbutanal (rxn03955; conditional)
  requires: 3-methylbutanal reductase (EC 1.1.1.265)
NADP + Isoamyl alcohol <=> NADPH + H+ + 3-Methylbutanal (rxn03956; conditional)
  requires: 3-methylbutanal reductase (EC 1.1.1.265)
O2 + Adenosine <=> H2O2 + 5'-Dehydroadenosine (rxn03966; conditional)
  requires: nucleoside oxidase (H2O2-forming) (EC 1.1.3.39)
O2 + D-Mannitol <=> H2O2 + D-Mannose (rxn03968; conditional)
  requires: D-mannitol oxidase (EC 1.1.3.40)
NADP + Reduced riboflavin <=> NADPH + H+ + Riboflavin (rxn03976; conditional)
NADP + Acetoacetate + CoM <=> NADPH + CO2 + 2-Oxopropyl-CoM (rxn03979; conditional)
NAD + 2 Mycothiol <=> NADH + H+ + Mycothione (rxn03981; conditional)
NADP + 2 Mycothiol <=> NADPH + H+ + Mycothione (rxn03982; conditional)
O2 + 2-Oxoglutarate + Phytanoyl-CoA <=> CO2 + Succinate + 2-Hydroxyphytanoyl-CoA (rxn03988; conditional)
NADH + O2 + H+ + 4beta-Hydroxymethyl-4alpha-methyl-5alpha-cholest-7-en-3beta-ol <=> 2 H2O + NAD + 3beta-Hydroxy-4beta-methyl-5alpha-cholest-7-ene-4alpha-carbaldehyde (rxn03998; conditional)
2 H2O + ATP + CO2 + Acetone <=> 2 Phosphate + AMP + 3 H+ + Acetoacetate (rxn04000; conditional)
NADPH + O2 + H+ + 4beta-Hydroxymethyl-4alpha-methyl-5alpha-cholest-7-en-3beta-ol <=> 2 H2O + NADP + 3beta-Hydroxy-4beta-methyl-5alpha-cholest-7-ene-4alpha-carbaldehyde (rxn04002; conditional)
NADPH + O2 + 3beta-Hydroxy-4beta-methyl-5alpha-cholest-7-ene-4alpha-carbaldehyde <=> H2O + NADP + 3beta-Hydroxy-4beta-methyl-5alpha-cholest-7-ene-4alpha-carboxylate (rxn04003; conditional)
2 GSH + H+ + Methylarsonate <=> H2O + Oxidized glutathione + Methylarsonite (rxn04005; conditional)
S-Adenosyl-L-methionine + Arsenite <=> S-Adenosyl-homocysteine + H+ + Methylarsonate (rxn04009; conditional)
S-Adenosyl-L-methionine + 3'-Demethylstaurosporine <=> S-Adenosyl-homocysteine + H+ + Staurosporine (rxn04010; conditional)
UDP-glucose + Quinol <=> UDP + H+ + Ursin (rxn04022; conditional)
H2O + 2 H+ + Thiocyanate <=> NH3 + Carbonyl sulfide (rxn04031; conditional)
H2O + Maleimide <=> H+ + Maleamate (rxn04032; conditional)
H2O + 2-(beta-D-Glucosyl)-sn-glycerol 3-phosphate <=> Phosphate + 2-(beta-D-Glucosyl)-sn-glycerol (rxn04038; conditional)
ADP + D-Glucose <=> AMP + H+ + D-glucose-6-phosphate (rxn04042; conditional)
ADP + D-fructose-6-phosphate <=> AMP + H+ + D-fructose-1,6-bisphosphate (rxn04043; conditional)
ATP + Deoxynucleoside <=> ADP + H+ + Deoxynucleoside 5'-phosphate (rxn04044; conditional)
O2 + Inosine <=> H2O + H+ + 9-Riburonosylhypoxanthine (rxn04054; conditional)
  requires: nucleoside oxidase (EC 1.1.3.28)
NADP + 2-Dehydro-D-gluconate <=> NADPH + H+ + 2,5-diketo-D-gluconate (rxn04056; conditional)
  requires: 2,5-didehydrogluconate reductase (EC 1.1.1.274)
Oxidized dithiothreitol + 2-Hydroxy-vitamin K <=> Dithiothreitol + Vitamin K1 oxide (rxn04063; conditional)
  requires: vitamin-K-epoxide reductase (warfarin-insensitive) (EC 1.1.4.2)
H2O + O2 + D-Alanine <=> NH3 + Pyruvate + H2O2 (rxn04092; conditional)
H2O + O2 + Sarcosine <=> H2O2 + Glyoxalate + Methanamine (rxn04093; conditional)
UDP-glucose + Undecaprenyl diphospho N-acetyl-glucosamine <=> UDP + H+ + beta-D-Glucosyl-1,4-N-acetyl-D-glucosaminyldiphosphoundecaprenol (rxn04130; conditional)
UDP-glucose + Indoxyl <=> UDP + H+ + Indican (rxn04131; conditional)
NADP + L-Serine <=> NADPH + H+ + 2-Aminomalonate semialdehyde (rxn04137; conditional)
  requires: serine 3-dehydrogenase (EC 1.1.1.276)
H2O + O2 + Methanamine <=> NH3 + H2O2 + Formaldehyde (rxn04140; conditional)
NADPH + H+ + 2 Farnesyldiphosphate <=> NADP + 2 PPi + Supraene (rxn04147; conditional)
dTDP-4-oxo-6-deoxy-D-glucose <=> dTDP-3-oxo-6-deoxy-D-glucose (rxn04286; gapfilling)
NADPH + H+ + dTDP-4-oxo-2,6-dideoxy-D-glucose <=> NADP + dTDP-L-olivose (rxn04293; gapfilling)
Eicosapentaenoic acid <=> (5Z,7E,9E,14Z,17Z)-Eicosapentaenoate (rxn04363; conditional)
Acetyl-CoA + 2 H+ + 2 Malonyl-CoA <=> 3 CoA + 2 CO2 + Triacetate lactone (rxn04368; gapfilling)
Chorismate <=> Pyruvate + SALC (rxn04455; gapfilling)
S-Adenosyl-L-methionine + dTDP-rhamnose <=> S-Adenosyl-homocysteine + H+ + dTDP-5-dimethyl-L-lyxose (rxn04577; gapfilling)
H+ + 2-Aminomalonate semialdehyde <=> CO2 + Aminoacetaldehyde (rxn04645; gapfilling)
2-Oxoglutarate + H+ + Isochorismate <=> CO2 + Pyruvate + SHCHC (rxn04675; gapfilling)
TPP + D-Xylulose5-phosphate <=> Glyceraldehyde3-phosphate + 2-(1,2-Dihydroxyethyl)-TPP (rxn04676; conditional)
Formaldehyde + 2-(1,2-Dihydroxyethyl)-TPP <=> TPP + Glycerone (rxn04677; conditional)
TPP + Sedoheptulose7-phosphate <=> ribose-5-phosphate + 2-(1,2-Dihydroxyethyl)-TPP (rxn04678; conditional)
gamma-Carotene <=> alpha-Carotene (rxn04774; gapfilling)
GDP-4-dehydro-D-rhamnose <=> GDP-4-keto-6-L-deoxygalactose (rxn04865; conditional)
  requires: GDP-L-fucose synthase (EC 1.1.1.271)
NADPH + H+ + GDP-4-keto-6-L-deoxygalactose <=> NADP + GDP-L-fucose (rxn04866; conditional)
  requires: GDP-L-fucose synthase (EC 1.1.1.271)
NAD + D-Mannitol <=> NADH + H+ + D-Mannose (rxn04933; conditional)
  requires: mannitol dehydrogenase (EC 1.1.1.255)
NAD + 2'-Deoxymugineic acid <=> NADH + H+ + 3''-Deamino-3''-oxonicotianamine (rxn04939; conditional)
  requires: 3''-deamino-3''-oxonicotianamine reductase (EC 1.1.1.285)
NADP + 2'-Deoxymugineic acid <=> NADPH + H+ + 3''-Deamino-3''-oxonicotianamine (rxn04940; conditional)
  requires: 3''-deamino-3''-oxonicotianamine reductase (EC 1.1.1.285)
NADP + 3beta-Hydroxy-4beta-methyl-5alpha-cholest-7-ene-4alpha-carboxylate <=> NADPH + CO2 + 4alpha-Methyl-5alpha-cholest-7-en-3-one (rxn04947; conditional)
  requires: sterol-4alpha-carboxylate 3-dehydrogenase (decarboxylating) (EC 1.1.1.170)
H2O + 2 NADP + dTDP-galactose <=> 2 NADPH + 3 H+ + dTDP-D-galacturonate (rxn04948; conditional)
  requires: dTDP-galactose 6-dehydrogenase (EC 1.1.1.186)
H2O + NAD + Fluoroacetaldehyde <=> NADH + 2 H+ + HFA (rxn04951; conditional)
H2O + NAD + L-Aspartate <=> NADH + NH3 + Oxaloacetate + H+ (rxn04952; conditional)
H2O + NADP + L-Aspartate <=> NADPH + NH3 + Oxaloacetate + H+ (rxn04953; conditional)
NH3 + Hydroxylamine <=> H2O + H+ + Hydrazine (rxn04959; conditional)
O2 + 2-Oxoglutarate + 2'-Deoxymugineic acid <=> CO2 + Succinate + Mugineic acid (rxn04966; conditional)
O2 + 2-Oxoglutarate + Mugineic acid <=> CO2 + Succinate + 3-Epihydroxymugineic acid (rxn04967; conditional)
O2 + 2-Oxoglutarate + 2'-Deoxymugineic acid <=> CO2 + Succinate + 3-Epihydroxy-2'-deoxymugineic acid (rxn04968; conditional)
NADH + O2 + H+ + Benzoate <=> NAD + 1,2-Dihydroxycyclohexa-3,5-diene-1-carboxylate (rxn04969; conditional)
NADPH + O2 + H+ + Lithocholate <=> H2O + NADP + Murideoxycholic acid (rxn04982; conditional)
NADPH + O2 + H+ + 5beta-Cholestane-3alpha,7alpha-diol <=> H2O + NADP + 3alpha,7alpha,12alpha-Trihydroxycoprostane (rxn04983; conditional)
NADPH + O2 + H+ + Lithocholate <=> H2O + NADP + Hyodeoxycholate (rxn04985; conditional)
  requires: taurochenodeoxycholate 6alpha-hydroxylase (EC 1.14.13.97)
O2 + L-Tryptophan + Tetrahydrobiopterin <=> 5-Hydroxy-L-tryptophan + 4a-Hydroxytetrahydrobiopterin (rxn04991; conditional)
NADPH + O2 + H+ + Myristoyl-CoA <=> 2 H2O + NADP + (11E)-Tetradecenoyl-CoA (rxn04994; conditional)
NADPH + O2 + H+ + Myristoyl-CoA <=> 2 H2O + NADP + (11Z)-Tetradecenoyl-CoA (rxn04995; conditional)
H2O + FAD + Deoxycholate <=> Cholate + FADH2 (rxn04997; conditional)
S-Adenosyl-L-methionine + Sarcosine <=> S-Adenosyl-homocysteine + H+ + Dimethylglycine (rxn05010; conditional)
S-Adenosyl-L-methionine + Dimethylglycine <=> S-Adenosyl-homocysteine + H+ + BET (rxn05011; conditional)
L-Threonine + Fluoroacetaldehyde <=> Acetaldehyde + 4-Fluoro-L-threonine (rxn05014; conditional)
Acetyl-CoA + 10-Desacetyltaxuyunnanin C <=> CoA + Taxuyunnanin C (rxn05018; conditional)
GDP-mannose + Undecaprenylphosphate <=> GDP + D-Mannosyl-1-phosphoundecaprenol (rxn05021; conditional)
Phosphate + TRHL <=> D-Glucose + Glucose-1-phosphate (rxn05026; conditional)
  requires: alpha,alpha-trehalose phosphorylase (configuration-retaining) (EC 2.4.1.231)
Isopentenyldiphosphate + all trans Decaprenyl diphosphate <=> PPi + Bactoprenyl diphosphate (rxn05030; conditional)
2-Oxoglutarate + Nicotianamine <=> L-Glutamate + 3''-Deamino-3''-oxonicotianamine (rxn05037; conditional)
ATP + L-Inositol <=> ADP + H+ + Inositol 3-phosphate (rxn05038; conditional)
3-phosphoadenylylsulfate + Glycolithocholate <=> Adenosine 3-5-bisphosphate + H+ + Sulfoglycolithocholate (rxn05042; conditional)
3-phosphoadenylylsulfate + Glycochenodeoxycholate <=> Adenosine 3-5-bisphosphate + H+ + Glycochenodeoxycholate 7-sulfate (rxn05043; conditional)
Oxalate + Formyl-CoA <=> Formate + Oxalyl-CoA (rxn05044; conditional)
  requires: formyl-CoA transferase (EC 2.8.3.16)
H2O + Deoxycholoyl-CoA <=> CoA + H+ + Deoxycholate (rxn05048; conditional)
H2O + N-Benzylformamide <=> Formate + Benzylamine (rxn05055; conditional)
H2O + 2'-Hydroxybiphenyl-2-sulfinate <=> Sulfite + 2-Biphenylol (rxn05060; conditional)
alpha-Maltose <=> Maltose (rxn05067; conditional)
UDP-glucose + Flavonol 3-O-D-glucoside <=> UDP + H+ + Flavonol 3-O-beta-D-glucosyl-(1->2)-beta-D-glucoside (rxn05080; conditional)
UDP-glucose + Flavonol 3-O-beta-D-glucosyl-(1->2)-beta-D-glucoside <=> UDP + H+ + Flavonol 3-O-beta-D-glucosyl-(1->2)-beta-D-glucosyl-(1->2)-beta-D-glucoside (rxn05081; conditional)
NADH + H+ + (S)-usnate <=> NAD + 2-Acetyl-6-(3-acetyl-2,4,6-trihydroxy-5-methylphenyl)-3-hydroxy-6- methyl-2,4-cyclohexadien-1-one (rxn05084; conditional)
  requires: (S)-usnate reductase (EC 1.1.1.199)
NADP + Sorbitol <=> NADPH + H+ + L-Sorbose (rxn05085; conditional)
  requires: sorbose reductase (EC 1.1.1.289)
NAD + Tetrahydropteridine <=> NADH + H+ + Dihydropteridine (rxn05087; conditional)
  requires: 6,7-dihydropteridine reductase (EC 1.5.1.34)
NADP + Tetrahydropteridine <=> NADPH + H+ + Dihydropteridine (rxn05088; conditional)
  requires: 6,7-dihydropteridine reductase (EC 1.5.1.34)
O2 + 2-Oxoglutarate + Dihydroflavonol <=> H2O + CO2 + Succinate + Flavonol (rxn05096; conditional)
4-Aminobutanal <=> H2O + H+ + 1-Pyrroline (rxn05118; conditional)
FAD + L-Aspartate <=> FADH2 + Iminoaspartate (rxn05227; gapfilling)
H2O + 45 UDP-glucose + UDP-N-acetylglucosamine + 45 CDPglycerol + UDP-N-acetyl-D-mannosamine <=> 46 UDP + 45 CMP + 92 H+ + UMP + gtca3-45_BS (rxn05261; gapfilling)
NADPH + S-Adenosyl-L-methionine + 2dmmq7 <=> NADP + S-Adenosyl-homocysteine + 2 H+ + mql7 (rxn05266; gapfilling)
NAD + 1-4-Dihydroxy-2-naphthoate + all-trans-Heptaprenyl diphosphate <=> NADH + CO2 + PPi + H+ + 2dmmq7 (rxn05267; gapfilling)
14 NADPH + Acetyl-CoA + 20 H+ + 7 Malonyl-CoA <=> 6 H2O + 14 NADP + 8 CoA + 7 CO2 + Palmitate (rxn05291; gapfilling)
0.884 dATP + 0.6692 dGTP + 0.6684 dCTP + 0.8807 TTP <=> 3.1023 PPi + DNA (rxn05294; gapfilling)
0.7706 ATP + 0.9496 GTP + 0.5853 CTP + 0.6331 UTP <=> 2.9386 PPi + mRNA (rxn05295; gapfilling)
0.4928 L-Glutamate + 0.7723 Glycine + 0.5051 L-Alanine + 0.6114 L-Lysine + 0.2801 L-Aspartate + 0.3653 L-Arginine + 0.4928 L-Glutamine + 0.4091 L-Serine + 0.2145 L-Methionine + 0.1028 L-Tryptophan + 0.3329 L-Phenylalanine + 0.2097 L-Tyrosine + 0.1073 L-Cysteine + 0.6555 L-Leucine + 0.1546 L-Histidine + 0.3041 L-Proline + 0.2801 L-Asparagine + 0.5807 L-Valine + 0.3526 L-Threonine + 0.5107 L-Isoleucine <=> Protein (rxn05296; gapfilling)
Acetyl-CoA + carboxybiotin <=> Malonyl-CoA + BIOT (rxn05321; gapfilling)
Glycerol-3-phosphate + Menaquinone 7 <=> Glycerone-phosphate + mql7 (rxn05739; gapfilling)
ATP + 2-Inosose <=> ADP + 2 H+ + Glycerone-phosphate + 3-Oxopropanoate (rxn05743; gapfilling)
12 NADPH + Acetyl-CoA + 17 H+ + 6 Malonyl-CoA <=> 5 H2O + 12 NADP + 7 CoA + 6 CO2 + Myristic acid (rxn05744; gapfilling)
NADH + H+ + Menaquinone 7 <=> NAD + mql7 (rxn05747; gapfilling)
FADH2 + Menaquinone 7 <=> FAD + mql7 (rxn05749; gapfilling)
2 L-Glutamate + Oxidizedferredoxin <=> 2-Oxoglutarate + L-Glutamine + 2 H+ + Reducedferredoxin (rxn05760; gapfilling)
2 5-Hydroxy-2-polyprenylphenol <=> O2 + 2 2-Polyprenylphenol (rxn05768; gapfilling)
H2O + NAD + alpha-Amino acid <=> NADH + NH3 + H+ + 2-Oxo acid (rxn05778; conditional)
  requires: tryptophan dehydrogenase (EC 1.4.1.19) OR glutamate dehydrogenase [NAD(P)+] (EC 1.4.1.3) OR glutamate dehydrogenase (NADP+) (EC 1.4.1.4) OR serine 2-dehydrogenase (EC 1.4.1.7) OR valine dehydrogenase (NADP+) (EC 1.4.1.8) OR leucine dehydrogenase (EC 1.4.1.9)
H2O + NADP + alpha-Amino acid <=> NADPH + NH3 + H+ + 2-Oxo acid (rxn05779; conditional)
  requires: tryptophan dehydrogenase (EC 1.4.1.19) OR glutamate dehydrogenase [NAD(P)+] (EC 1.4.1.3) OR glutamate dehydrogenase (NADP+) (EC 1.4.1.4) OR serine 2-dehydrogenase (EC 1.4.1.7) OR valine dehydrogenase (NADP+) (EC 1.4.1.8) OR leucine dehydrogenase (EC 1.4.1.9)
Acetyl-CoA + Peptide <=> CoA + H+ + Nalpha-Acetylpeptide (rxn05792; conditional)
H2O + Acyl-CoA <=> CoA + Carboxylic acid (rxn05824; conditional)
  requires: acyl-CoA hydrolase (EC 3.1.2.20)
Acetate + H+ + Acyl-CoA <=> Acetyl-CoA + Alkanate (rxn05833; conditional)
Glycine + Acyl-CoA <=> CoA + H+ + N-Acylglycine (rxn05835; conditional)
H2O + NAD + RCHO <=> NADH + Carboxylic acid + H+ (rxn05853; conditional)
L-Glutamine + Acyl-CoA <=> CoA + H+ + N-Acyl-L-glutamine (rxn05860; conditional)
Acetyl-CoA + Alcohol <=> CoA + Acetic ester (rxn05875; conditional)
H2O + Acetic ester <=> Acetate + Alcohol + H+ (rxn05876; conditional)
3-phosphoadenylylsulfate + Alcohol <=> Adenosine 3-5-bisphosphate + H+ + Alkyl sulfate (rxn05877; conditional)
H2O + O2 + RCHO <=> H2O2 + Carboxylic acid (rxn05881; conditional)
  requires: aldehyde oxidase (EC 1.2.3.1)
H+ + 2-Oxo acid <=> CO2 + RCHO (rxn05882; conditional)
  requires: pyruvate decarboxylase (EC 4.1.1.1)
NAD + H2 <=> NADH + H+ (rxn05887; conditional)
  requires: hydrogen dehydrogenase (EC 1.12.1.2)
NH3 + Pyruvate + H+ + Cl- <=> H2O + 3-Chloro-L-alanine (rxn05923; gapfilling)
Glycerol + 3 Acyl-CoA <=> 3 CoA + Triglyceride (rxn05926; gapfilling)
CoA + 2-Oxobutyrate + Oxidizedferredoxin <=> CO2 + H+ + Propionyl-CoA + Reducedferredoxin (rxn05940; gapfilling)
2 H+ + 5-10-Methylenetetrahydrofolate + Reducedferredoxin <=> 5-Methyltetrahydrofolate + Oxidizedferredoxin (rxn05942; gapfilling)
3-phosphoadenylylsulfate + Thiol <=> Adenosine 3-5-bisphosphate + H+ + S-Alkyl thiosulfate (rxn05944; conditional)
3-phosphoadenylylsulfate + Phenol <=> Adenosine 3-5-bisphosphate + H+ + Arylsulfate (rxn05946; conditional)
H2O + NAD + L-Amino acid <=> NADH + NH3 + H+ + 2-Oxo acid (rxn05948; conditional)
H2O + O2 + L-Amino acid <=> NH3 + H2O2 + 2-Oxo acid (rxn05949; conditional)
NADPH + O2 + H+ + L-Amino acid <=> H2O + NADP + N-Hydroxy-amino acid (rxn05950; conditional)
L-Alanine + 2-Oxo acid <=> Pyruvate + L-Amino acid (rxn05951; conditional)
L-Amino acid <=> D-Amino acid (rxn05955; conditional)
2 H2O + Lecithin <=> 2 Carboxylic acid + Glycerophosphocholine (rxn05962; conditional)
H2O + Lecithin <=> Carboxylic acid + 2-Lysolecithin (rxn05965; conditional)
H2O + Lecithin <=> Carboxylic acid + 3-Lysolecithin (rxn05966; conditional)
L-Glutamate + 2-Oxo acid <=> 2-Oxoglutarate + alpha-Amino acid (rxn05977; gapfilling)
H2O + O2 + D-Amino acid <=> NH3 + H2O2 + 2-Oxo acid (rxn05978; conditional)
Ornithine + 2-Oxo acid <=> L-Glutamate5-semialdehyde + L-Amino acid (rxn05981; conditional)
L-Asparagine + 2-Oxo acid <=> 2-Oxosuccinamate + Amino acid (rxn05983; gapfilling)
NAD + Acyl-[acyl-carrier protein] <=> NADH + H+ + trans-2,3-Dehydroacyl-[acyl-carrier protein] (rxn05994; conditional)
  requires: enoyl-[acyl-carrier-protein] reductase (NADH) (EC 1.3.1.9)
NADP + Acyl-[acyl-carrier protein] <=> NADPH + H+ + trans-2,3-Dehydroacyl-[acyl-carrier protein] (rxn05995; conditional)
4MOP + Lipoamide <=> CO2 + S-(3-Methylbutanoyl)-dihydrolipoamide-E (rxn06031; conditional)
H2O + Steryl ester <=> Carboxylic acid + Sterol (rxn06099; conditional)
2 Cytochrome c3+ + QH2 <=> 2 Cytochrome c2+ + Q (rxn06106; conditional)
  requires: ubiquinol---cytochrome-c reductase (EC 1.10.2.2)
3 S-Adenosyl-homocysteine + 3 H+ + QH2 <=> O2 + 3 S-Adenosyl-L-methionine + 5-Hydroxy-2-polyprenylphenol (rxn06107; gapfilling)
NAD + QH2 <=> NADH + H+ + Q (rxn06108; conditional)
Acetyl-CoA + D-Amino acid <=> CoA + H+ + N-Acetyl-D-amino acid (rxn06124; conditional)
2 NADH + 3 H+ + Malonyl-CoA + strcoa <=> H2O + 2 NAD + CoA + CO2 + Icosanoyl-CoA (rxn06135; conditional)
2 NADPH + 3 H+ + Malonyl-CoA + strcoa <=> H2O + 2 NADP + CoA + CO2 + Icosanoyl-CoA (rxn06136; conditional)
ATP + Protein tyrosine <=> ADP + H+ + Protein tyrosine phosphate (rxn06181; conditional)
  requires: mitogen-activated protein kinase kinase (EC 2.7.12.2)
H2O + Protein tyrosine phosphate <=> Phosphate + Protein tyrosine (rxn06182; conditional)
3-phosphoadenylylsulfate + Protein tyrosine <=> Adenosine 3-5-bisphosphate + H+ + Protein tyrosine-O-sulfate (rxn06183; conditional)
Acetyl-CoA + beta-D-Galactoside <=> CoA + 6-Acetyl-beta-D-galactoside (rxn06190; conditional)
H2O + L-Arginyl-protein <=> NH3 + Protein L-citrulline (rxn06193; conditional)
S-Adenosyl-L-methionine + Protein glutamate <=> S-Adenosyl-homocysteine + Protein glutamate methyl ester (rxn06195; conditional)
H2O + Protein glutamate methyl ester <=> H+ + Methanol + Protein glutamate (rxn06196; conditional)
ATP + Protein histidine <=> ADP + H+ + Protein N-pros-phosphohistidine (rxn06197; conditional)
ATP + Protein histidine <=> ADP + H+ + Protein N-tele-phosphohistidine (rxn06198; conditional)
S-Adenosyl-L-methionine + Protein histidine <=> S-Adenosyl-homocysteine + H+ + Protein Ntau-methyl-L-histidine (rxn06199; conditional)
Phosphoenolpyruvate + Protein histidine <=> Pyruvate + Protein N-pros-phosphohistidine (rxn06200; conditional)
ATP + N-Acyl-D-mannosamine <=> ADP + H+ + N-Acyl-D-mannosamine 6-phosphate (rxn06206; conditional)
NAD + N-Acyl-D-mannosamine <=> NADH + H+ + N-Acyl-D-mannosaminolactone (rxn06207; conditional)
  requires: N-acylmannosamine 1-dehydrogenase (EC 1.1.1.233)
UDP-N-acetylglucosamine + 1-Phosphatidyl-myo-inositol <=> UDP + H+ + N-Acetyl-D-glucosaminylphosphatidylinositol (rxn06209; conditional)
  requires: phosphatidylinositol N-acetylglucosaminyltransferase (EC 2.4.1.198)
N-Acyl-D-mannosamine 6-phosphate <=> N-Acyl-D-glucosamine 6-phosphate (rxn06240; conditional)
UDP-N-acetylglucosamine + beta-D-Galactosyl-1,4-N-acetyl-D-glucosaminyl-R <=> UDP + H+ + N-Acetyl-beta-D-glucosaminyl-1,3-beta-D-galactosyl-1,4-N-acetyl-D- glucosaminyl-R (rxn06242; conditional)
UDP-N-acetylglucosamine + beta-D-Galactosyl-1,4-N-acetyl-D-glucosaminyl-R <=> UDP + H+ + N-Acetyl-beta-D-glucosaminyl-1,6-beta-D-galactosyl-1,4-N-acetyl-D- glucosaminyl-R (rxn06243; conditional)
  requires: N-acetyllactosaminide beta-1,6-N-acetylglucosaminyl-transferase (EC 2.4.1.150)
UDP-galactose + beta-D-Galactosyl-1,4-N-acetyl-D-glucosaminyl-R <=> UDP + H+ + alpha-D-Galactosyl-1,3-beta-D-galactosyl-1,4-N-acetyl-D- glucosaminyl-R (rxn06244; conditional)
3-phosphoadenylylsulfate + Amine <=> Adenosine 3-5-bisphosphate + H+ + Sulfamate (rxn06249; conditional)
Cyanohydrin <=> HCN + Ketone (rxn06250; conditional)
  requires: hydroxymandelonitrile lyase (EC 4.1.2.11) OR aliphatic (R)-hydroxynitrile lyase (EC 4.1.2.46) OR (S)-hydroxynitrile lyase (EC 4.1.2.47)
S-Adenosyl-L-methionine + DNA adenine <=> S-Adenosyl-homocysteine + H+ + DNA 6-methylaminopurine (rxn06285; conditional)
NDP + beta-L-Aldose 1-phosphate <=> Phosphate + H+ + NDP-aldose (rxn06323; conditional)
ATP + Myosin light chain <=> ADP + H+ + Myosin light chain phosphate (rxn06325; conditional)
H2O + Myosin light chain phosphate <=> Phosphate + Myosin light chain (rxn06326; conditional)
UDP-xylose + Flavonol 3-O-D-glycoside <=> UDP + H+ + Flavonol 3-O-D-xylosylglycoside (rxn06353; conditional)
ATP + [Acetyl-CoA carboxylase] <=> ADP + H+ + [Acetyl-CoA carboxylase] phosphate (rxn06355; conditional)
H2O + [Acetyl-CoA carboxylase] phosphate <=> Phosphate + [Acetyl-CoA carboxylase] (rxn06356; conditional)
H2O + ADP-D-ribosyl-[dinitrogen reductase] <=> ADP-D-ribose + [Dinitrogen reductase] (rxn06381; gapfilling)
NAD + [Dinitrogen reductase] <=> H+ + Nicotinamide + ADP-D-ribosyl-[dinitrogen reductase] (rxn06382; conditional)
ATP + [Pyruvate dehydrogenase (acetyl-transferring)] <=> ADP + H+ + [Pyruvate dehydrogenase (acetyl-transferring)] phosphate (rxn06383; conditional)
H2O + [Pyruvate dehydrogenase (acetyl-transferring)] phosphate <=> Phosphate + [Pyruvate dehydrogenase (acetyl-transferring)] (rxn06384; conditional)
2 H2O + MGDG <=> 2 Carboxylic acid + Galactosylglycerol (rxn06387; conditional)
ATP + [L-Glutamate:ammonia ligase (ADP-forming)] <=> PPi + Adenylyl-[L-glutamate:ammonia ligase (ADP-forming)] (rxn06390; conditional)
H2O + Adenylyl-[L-glutamate:ammonia ligase (ADP-forming)] <=> AMP + H+ + [L-Glutamate:ammonia ligase (ADP-forming)] (rxn06391; conditional)
  requires: adenylyl-[glutamate---ammonia ligase] hydrolase (EC 3.1.4.15)
H2O + N-Acetyl-D-glucosaminylphosphatidylinositol <=> Acetate + D-Glucosaminylphosphatidylinositol (rxn06392; conditional)
Neu5Ac + LacCer <=> H2O + GM3 (rxn06394; conditional)
UDP-N-acetylglucosamine + N-Acetyl-D-galactosaminyl-R <=> UDP + H+ + N-Acetyl-beta-D-glucosaminyl-1,3-N-acetyl-D-galactosaminyl-R (rxn06396; conditional)
UDP-N-acetylglucosamine + N-Acetyl-beta-D-glucosaminyl-1,3-N-acetyl-D-galactosaminyl-R <=> UDP + H+ + N-Acetyl-beta-D-glucosaminyl-1,6-(N-acetyl-beta-D-glucosaminyl-1,3)- N-acetyl-D-galactosaminyl-R (rxn06397; conditional)
  requires: acetylgalactosaminyl-O-glycosyl-glycoprotein beta-1,6-N-acetylglucosaminyltransferase (EC 2.4.1.148)